# DNA-directed RNA polymerase subunit A"
KEGG ortholog K03042
Symbol: rpoA2
EC: 2.7.7.6

[Pathways]
RNA polymerase (map03020)

[Functional classification]
KEGG Orthology (KO) > Brite Hierarchies > Protein families: genetic information processing > Transcription machinery
Enzymes > 2. Transferases > 2.7  Transferring phosphorus-containing groups > 2.7.7  Nucleotidyltransferases > 2.7.7.6  DNA-directed RNA polymerase
Transcription machinery > Prokaryotic type > Archaeal type > RNA polymerase > Core subunits
RNA polymerases [br01611.html] > RNA polymerases in prokaryotes and eukaryotes

[Cross-references]
COG: COG0086
GO: 0003899

[References]
Puhler G et al. Organization and nucleotide sequence of the genes encoding the large subunits A, B and C of the DNA-dependent RNA polymerase of the archaebacterium Sulfolobus acidocaldarius. Nucleic Acids Res 17:4517-34 (1989) PMID:2501756
Hirata A and Murakami KS. Archaeal RNA polymerase. Curr Opin Struct Biol 19:724-31 (2009) doi:10.1016/j.sbi.2009.10.006
